MNXR125294: Bile acid exchange

Reaction: Bile salt (MNXM44289) [side 1] = Bile salt (MNXM44289) [side 2]
Mass and charge balanced. Transport between compartments.
Compounds:
- Bile salt (MNXM44289; keggC:C01558), C24H40O5, charge 0, SMILES CC(CCC(=O)O)C1CCC2C3C(C[C@H](O)C12C)C1(C)CC[C@@H](O)C[C@H]1C[C@H]3O

The same reaction in each source database:
- BiGG EX_bilea_e (Bile acid exchange): Bile acid C24H39O5 [model boundary] = Bile acid C24H39O5 [extracellular]
